DNMT3L (DNA (cytosine-5-)-methyltransferase 3-like)
Signalling relations curated in SPIKE. Organism: Homo sapiens.

Member of: DNMT3 (complex)
Interacts with: HDAC1 (IP) [PMID 16189514]; PHPT1 (IP) [PMID 16189514, 16713569]; RSL24D1 (IP) [PMID 16189514]; H3 [PMID 20210320]